PCDH10 (Homo sapiens): relations recorded in Comparative Toxicogenomics Database
Gene-to-gene relations here were derived automatically, often by joining two papers through a shared chemical. They need not mean that one gene acts on the other.

PCDH10 has its expression controlled by NOG [PMID 27188386].
PCDH10 has its state changed by AQP7 [PMID 11972053, 32406909]; AQP9 [PMID 11972053, 19341753, 32406909]; AS3MT [PMID 28537708, 32406909]; CTSL [PMID 23968587, 32406909]; GSTO1 [PMID 16930657, 32406909]; PNP [PMID 12928150, 19248796, 32406909]; SLCO1B1 [PMID 16479312, 32406909].
PCDH10 is affected by (-)-epigallocatechin 3-gallate [PMID 22079256]; 17beta-estradiol [PMID 21185374, 31614463]; 2,2',5,5'-tetrachlorobiphenyl [PMID 36804509]; Resveratrol [PMID 23557933]; S-(1,2-dichlorovinyl)-L-cysteine [PMID 35811015]; aflatoxin B1 [PMID 27153756]; all-trans-retinoic acid [PMID 21934132]; arsenite(3-) [PMID 32406909]; belinostat [PMID 26272509, 27188386]; benzo[a]pyrene [PMID 27901495]; cobalt dichloride [PMID 19320972]; coumestrol [PMID 19167446]; dioxygen [PMID 24236059]; dorsomorphin [PMID 27188386]; entinostat [PMID 26272509, 27188386]; lipopolysaccharide [PMID 35811015]; mercury dibromide [PMID 26272509, 27188386]; methylisothiazolinone [PMID 31629900]; methylmercury chloride [PMID 28001369]; p-chloromercuribenzoic acid [PMID 26272509]; panobinostat [PMID 26272509, 27188386]; phenylmercury acetate [PMID 26272509, 27188386]; potassium chromate [PMID 22079256]; rotenone [PMID 29955902]; sodium arsenite [PMID 22714537].
PCDH10 is affected by sulforaphane [PMID 31838189]; temozolomide [PMID 31758290]; testosterone [PMID 33359661]; trichostatin A [PMID 24935251, 26272509, 26705709, 27188386]; valproic acid [PMID 19101580, 23179753, 24383497, 24935251, 26272509, 27188386 and 1 more]; vorinostat [PMID 26272509, 27188386].
PCDH10 is in a complex with G3BP1.